Relations of Homo sapiens TEKT5 in Comparative Toxicogenomics Database, through Pathway Commons

TEKT5 is affected by 4,4'-sulfonyldiphenol [PMID 30616060]; Aflatoxin B2 alpha [PMID 30157460]; Arsenic [PMID 25304211]; aflatoxin B1 [PMID 27153756, 30157460]; benzo[a]pyrene [PMID 27901495]; fonofos [PMID 22847954]; paracetamol [PMID 26690555, 33387578]; parathion [PMID 22847954]; terbufos [PMID 22847954].